Hydrogen sulfide biosynthesis in Maricaulis maris (strain MCS10) (Caulobacter maris)

Class: Sulfur metabolism

Sub-pathway: sulfite from sulfate
Step 1 of 3: Sulfate adenylyltransferase subunit 2, gene cysD (Mmar10_2451), UniProt Q0ALV0, EC 2.7.7.4
  sulfate + ATP + H(+) = adenosine 5'-phosphosulfate + diphosphate [RHEA:18133]
  Evidence for the pathway: by sequence model
